# 2,3-dihydroxyethylbenzene 1,2-dioxygenase
KEGG ortholog K14751
Symbol: etbC
EC: 1.13.11.-

## Reactions catalysed
3-Ethylcatechol + Oxygen <=> 2-Hydroxy-6-oxo-octa-2,4-dienoate + H+ (R05416)

## Pathways
Ethylbenzene degradation (map00642)
Metabolic pathways (map01100)
Microbial metabolism in diverse environments (map01120)
Degradation of aromatic compounds (map01220)

## Functional classification
Dioxygenases [br01602.html] > Dioxygenases in aromatic ring cleavage

## Cross-references
GO: 0018563

## References
Iwasaki T et al. Multiple-subunit genes of the aromatic-ring-hydroxylating dioxygenase play an active role in biphenyl and polychlorinated biphenyl degradation in Rhodococcus sp. strain RHA1. Appl Environ Microbiol 72:5396-402 (2006) doi:10.1128/AEM.00298-06
Robrock KR et al. Biphenyl and ethylbenzene dioxygenases of Rhodococcus jostii RHA1 transform PBDEs. Biotechnol Bioeng 108:313-21 (2011) doi:10.1002/bit.22952
Goncalves ER et al. Transcriptomic assessment of isozymes in the biphenyl pathway of Rhodococcus sp. strain RHA1. Appl Environ Microbiol 72:6183-93 (2006) doi:10.1128/AEM.00947-06
